PdxW regulon
Oceanospirillum sp. MED92, RegPrecise 3

Biological process: Pyridoxine/pyridoxal homeostasis
Effector: Pyridoxal-5-phosphate
Regulator family: GntR/MocR
Regulator locus tag: MED92_15483
Regulog: PdxW - Oceanospirillales/Alteromonadales
Regulator type: Transcription factor
Size: 1 genes in 1 operons
Method: comparative genomics reconstruction; positions are relative to the first gene's start codon

Regulated operons:
Operon pdxO
  Site: AACTGGGCCCAT-(12)-TATTGGATCTTT-(0)-TATAGACCTAAT at -94 (score 12.1)
  pdxO (MED92_15488): Pyridoxamine 5'-phosphate oxidase-related, FMN-binding
